N-acetylasparagine
Mus musculus, Comparative Toxicogenomics Database, MeSH C026988

Effects on cell and tissue processes:
- [2-chloroethyl ethyl sulfide affects metabolic process] which results in increased abundance of N-acetylasparagine, in Plasma (PMID 34534560)
